MNXR150437: reaction in the MetaNetX namespace

Reaction: 7-Oxatyphasterol (MNXM1369335) = 7-Oxateasterone (MNXM726211)
Mass and charge balanced.

The same reaction in each source database:
- KEGG R08842: 7-Oxateasterone <=> 7-Oxatyphasterol
